References for The Crown Ether Macrocycle K+ Channel (CEM_K+C) Family (TC 1.D.246)
============================================================

Yuan, X., J. Shen, and H. Zeng. (2024). Artificial transmembrane potassium transporters: designs, functions, mechanisms and applications. Chem Commun (Camb) 60: 482-500.